EC 1.6.5.11, NADH dehydrogenase (quinone) (SABIO-RK enzyme)
Other names: NADH:(quinone-acceptor) oxidoreductase; reduced nicotinamide adenine dinucleotide (quinone) dehydrogenase; NADH-quinone oxidoreductase; DPNH-menadione reductase; D-diaphorase; NADH2 dehydrogenase (quinone)
Class: Oxidoreductases > Acting on NADH or NADPH > With a quinone or similar compound as acceptor

Reactions measured:
- NADH + H+ + Ubiquinone-1 <-> NAD+ + Ubiquinol
- H+ + NADPH + Ubiquinone-1 <-> NADP+ + Ubiquinol
- H+ + Deamino-NADH + Ubiquinone-1 <-> Deamino-NAD+ + Ubiquinol